ITGA1
Organism: Homo sapiens
Identifier: P56199
Protein name: Integrin alpha-1

Regulation collected from pathway and interaction resources:
COL8A1 (Collagen alpha-1(VIII) chain) acts on ITGA1 [CellTalkDB, Cellinker, EMBRACE, Fantom5, HINT, HPRD, Ramilowski2015, SPIKE, connectomeDB2020, iTALK; PMID 12482545, 10666376, 11, 16713569]
COL1A1 (Collagen alpha-1(I) chain) acts on ITGA1 [CellTalkDB, ELM, EMBRACE, Fantom5, STRING, Wang, iTALK; PMID 10464311, 10617582]
COL1A2 (Collagen alpha-2(I) chain) activates ITGA1 [CellTalkDB, EMBRACE, Fantom5, STRING, Wang, iTALK; PMID 32196115]
COL2A1 (Collagen alpha-1(II) chain) activates ITGA1 [CellTalkDB, EMBRACE, Fantom5, STRING, Wang, iTALK; PMID 32196115]
COL3A1 (Collagen alpha-1(III) chain) activates ITGA1 [ELM, Wang; PMID 24187131]
COL4A1 (Collagen alpha-1(IV) chain) activates ITGA1 [CellTalkDB, EMBRACE, Fantom5, HPMR, Ramilowski2015, STRING, Wang, connectomeDB2020, iTALK; PMID 8223488]
COL4A3 (Collagen alpha-3(IV) chain) acts on ITGA1 [CellTalkDB, EMBRACE, Fantom5, STRING, iTALK; PMID 32196115]
COL4A4 (Collagen alpha-4(IV) chain) activates ITGA1 [CellTalkDB, EMBRACE, Fantom5, STRING, Wang, iTALK; PMID 32196115]
COL4A5 (Collagen alpha-5(IV) chain) acts on ITGA1 [CellTalkDB, Fantom5, STRING, iTALK; PMID 32196115]
COL4A6 (Collagen alpha-6(IV) chain) activates ITGA1 [CellTalkDB, Fantom5, STRING, Wang, iTALK; PMID 32196115]
COL5A1 (Collagen alpha-1(V) chain) activates ITGA1 [CellTalkDB, EMBRACE, Fantom5, STRING, Wang, iTALK; PMID 32196115]
COL5A2 (Collagen alpha-2(V) chain) activates ITGA1 [CellTalkDB, EMBRACE, Fantom5, STRING, Wang, iTALK; PMID 32196115]
COL6A1 (Collagen alpha-1(VI) chain) activates ITGA1 [CellTalkDB, EMBRACE, Fantom5, STRING, Wang, iTALK; PMID 32196115]
COL6A2 (Collagen alpha-2(VI) chain) activates ITGA1 [CellTalkDB, Fantom5, STRING, Wang, iTALK; PMID 32196115]
COL6A3 (Collagen alpha-3(VI) chain) activates ITGA1 [CellTalkDB, Fantom5, STRING, Wang, iTALK; PMID 32196115]
CSK (Tyrosine-protein kinase CSK) activates ITGA1 [Adhesome, Wang; PMID 10592173]
LAMA1 (Laminin subunit alpha-1) acts on ITGA1 [CellTalkDB, EMBRACE, Fantom5, HPRD, Ramilowski2015, STRING, Wang, connectomeDB2020, iTALK; PMID 9688542]
LAMA2 (Laminin subunit alpha-2) activates ITGA1 [CellTalkDB, EMBRACE, Fantom5, STRING, Wang, iTALK; PMID 32196115]
LAMB1 (Laminin subunit beta-1) activates ITGA1 [CellTalkDB, EMBRACE, Fantom5, STRING, Wang, iTALK; PMID 32196115]
LAMC1 (Laminin subunit gamma-1) activates ITGA1 [CellTalkDB, Fantom5, STRING, Wang, iTALK; PMID 32196115]
MATN1 (Matrilin-1) acts on ITGA1 [CellTalkDB, Cellinker, EMBRACE, Fantom5, HPRD, Ramilowski2015, connectomeDB2020, iTALK; PMID 10196235]
SEMA7A (Semaphorin-7A) acts on ITGA1 [CellTalkDB, EMBRACE, Fantom5, Ramilowski2015, STRING, connectomeDB2020, iTALK; PMID 7377534]
SORBS1 (Sorbin and SH3 domain-containing protein 1) acts on ITGA1 [CellTalkDB, Fantom5, STRING, Wang, iTALK; PMID 32196115]
VEGFD (Vascular endothelial growth factor D) acts on ITGA1 [CellTalkDB, Fantom5, STRING, iTALK; PMID 32196115]
Signalling regulators without a cited paper, each activates ITGA1: CAPN1, CAPN2, CAPNS1, CHAD, COL11A1, COL11A2, COL4A2, COL5A3, COL6A6, COMP, IBSP, LAMA3, LAMA4, LAMA5, LAMB2, LAMB3, LAMB4, LAMC2, LAMC3, MYH11, RAC1, RELN, RHOA, SPP1, THBS1, THBS2, THBS3, THBS4, TNC, TNN, TNR, TNXB, VTN, VWF [Wang]; DUSP18 [Fantom5, HPMR, Wang, iTALK]; EZR, GNGT1 [Cui2007, Wang]
Signalling regulators without a cited paper, each inhibits ITGA1: CAST, CBL, PRKACB, PRKACG, PRKAR1A, PRKAR1B, PRKAR2A, PRKAR2B [Wang]
AR (Androgen receptor) regulates transcription of ITGA1 [HTRIdb; PMID 20610535]
CTNNB1 (Catenin beta-1) induces transcription of ITGA1 [TFactS; PMID 12782598]
E2F4 (Transcription factor E2F4) regulates transcription of ITGA1 [HTRIdb; PMID 17531812]
hsa-miR-7844-5p targets the mRNA of ITGA1 [miRTarBase; PMID 33189894]
Binding partners, no direction known: ITGA1 [HINT, HPRD; PMID 10455165, 14660600, 22030389, 29440721]; ITGB1 [Adhesome, Cui2007, DIP, HPRD, Wang; PMID 12883474, 8428973, 8846021]; ITGB3 [Cui2007, Wang]; PTK2 [Cui2007, Wang]; PTK2B [Cui2007, Wang]; PXN [Cui2007, Wang]; SPTAN1 [Cui2007, Wang]; TLN1 [Adhesome, Cui2007, HPRD, Wang; PMID 11336656]

Intercellular roles and location: adhesion, cell adhesion, cell surface, extracellular, intracellular, matrix adhesion, plasma membrane, plasma membrane transmembrane, receptor, transmembrane, transmembrane predicted